Enzyme: Lyn
Organism: Mus musculus
Source: iPTMnet
Note: the organism is that of the substrates

Substrates (phosphorylation sites) (2):
- Lyn (Lyn proto-oncogene, Src family tyrosine kinase): Y397 (UniProt); Y508 (UniProt); PMID 10415030
- Cd19 (CD19 antigen): Y493 (SIGNOR); Y522 (SIGNOR); PMID 10933394
